Compound: (+)-Syringaresinol
KEGG compound C10889

Properties
- Formula: C22H26O8
- Exact mass: 418.1628
- Mol weight: 418.44

Classification
- Phytochemical compounds > Phenylpropanoids > Lignans > Lignans
- Dietary phytochemicals [br08012.html] > Other phytochemicals

Cross-references
- CAS: 21453-69-0
- PubChem: 13072
- ChEBI: 47
- KNApSAcK: C00002631 C00044152
- J-GLOBAL: J15.958A
